Reaction: NADP+ + Leukotriene B4 <-> H+ + NADPH + 12-Keto-leukotriene B4 (SABIO-RK)
Pathways: Arachidonic acid metabolism
KEGG Reaction: R03864